eif1axa (ZFIN:ZDB-GENE-041010-185)
GO-CAM causal activity model. Organism: Danio rerio.

Annotated activities:
- eif1axa has protein binding; input ago2 [PMID 26018492]